Organism: Arabidopsis thaliana
Source: AraCyc PMN 17

Reaction steps:
1. chorismate <=> isochorismate (EC 5.4.4.2)
   enzyme: isochorismate synthase, encoded by ICS1 (AT1G74710), ICS2 (AT1G18870)
2. H+ + isochorismate + 2-oxoglutarate => (1R,2S,5S,6S)-2-succinyl-5-enolpyruvyl-6-hydroxycyclohex-3-ene-1-carboxylate + CO2 (EC 2.2.1.9)
   enzyme: 2-succinyl-6-hydroxy-2,4-cyclohexadiene-1-carboxylate synthase, encoded by AT1G68890; evidence: PMID 16617180, 11153266, 15808744. Note: PHYLLO is a multifunctional enzyme that appears to be derived from the fusion of 4 eubacterial genes, menF, menH, menD, and menC. Based on analyses of several mutants in this gene, PHYLLO clearly plays a role in phylloquinol (vitamin K1) biosynthesis upstream of ABC4, but its exact enzymatic activities have not yet been experimentally confirmed [PMID 16617180]. The portion of the protein corresponding to the bacterial menF enzyme is lacking part of the expected C-terminal portion of the enzyme, and the 5.4.4.2/ isochorismate synthase activity associated with this enzyme in bacteria appears to be carried out, instead by the ICS1 and ICS2 enzymes of Arabidopsis [PMID 16617180]. The menD (2.2.1.9 / 2-succinyl-5-enolpyruvyl-6-hydroxy-3-cyclohexene-1-carboxylic-acid synthase) and menC in KB METABASE 4.2.1.113 / o-succinylbenzoic acid synthase) activities are expected to be intact and to enable PHYLLO to perform both of these reactions [PMID 16617180]. The enzymatic function of the menH portion of the enzyme remains most unclear, in part, due to changing activities attributed to the E.coli protein over time. At the time when PHYLLO was initially characterized, menH was originally believed to have activity late in the pathway as a DHNA-CoA thioesterase [PMID 11153266], however, later analyses revealed that the E.coli purified enzyme is not a functional thiolase, but actually carries out the earlier 4.2.99.20 reaction [PMID 18284213, 19545176]. However, to further complicate matters, there is one report that purified menH from E.coli also has palmityl-CoA esterase activity [PMID 15808744]. None of these activities have been directly tests in PHYLLO. Nevertheless, there is evidence that Arabidopsis has two other enzymes (DHNAT1 and DHNAT2) which do act as functional DHNA-CoA thioesterases. Morevoer, this activity appears to localize to the peroxisomes whereas a fluorescently-tagged PHYLLO protein is found in the chloroplast [PMID 22372525, 16617180]. This suggests that PHYLLO is not catalzying 3.1.2.28 in vivo, but no enzymatic activity has been experimentally associated with the menH C-terminal portion of the protein to date [PMID 16617180].
3. (1R,2S,5S,6S)-2-succinyl-5-enolpyruvyl-6-hydroxycyclohex-3-ene-1-carboxylate => (1R,6R)-6-hydroxy-2-succinylcyclohexa-2,4-diene-1-carboxylate + pyruvate (EC 4.2.99.20)
   no enzyme is linked to this step in the database
4. (1R,6R)-6-hydroxy-2-succinylcyclohexa-2,4-diene-1-carboxylate => 2-succinylbenzoate + H2O (EC 4.2.1.113)
   enzyme: o-succinylbenzoate synthase, encoded by AT1G68890; evidence: PMID 16617180, 11153266, 15808744. Note: PHYLLO is a multifunctional enzyme that appears to be derived from the fusion of 4 eubacterial genes, menF, menH, menD, and menC. Based on analyses of several mutants in this gene, PHYLLO clearly plays a role in phylloquinol (vitamin K1) biosynthesis upstream of ABC4, but its exact enzymatic activities have not yet been experimentally confirmed [PMID 16617180]. The portion of the protein corresponding to the bacterial menF enzyme is lacking part of the expected C-terminal portion of the enzyme, and the 5.4.4.2/ isochorismate synthase activity associated with this enzyme in bacteria appears to be carried out, instead by the ICS1 and ICS2 enzymes of Arabidopsis [PMID 16617180]. The menD (2.2.1.9 / 2-succinyl-5-enolpyruvyl-6-hydroxy-3-cyclohexene-1-carboxylic-acid synthase) and menC in KB METABASE 4.2.1.113 / o-succinylbenzoic acid synthase) activities are expected to be intact and to enable PHYLLO to perform both of these reactions [PMID 16617180]. The enzymatic function of the menH portion of the enzyme remains most unclear, in part, due to changing activities attributed to the E.coli protein over time. At the time when PHYLLO was initially characterized, menH was originally believed to have activity late in the pathway as a DHNA-CoA thioesterase [PMID 11153266], however, later analyses revealed that the E.coli purified enzyme is not a functional thiolase, but actually carries out the earlier 4.2.99.20 reaction [PMID 18284213, 19545176]. However, to further complicate matters, there is one report that purified menH from E.coli also has palmityl-CoA esterase activity [PMID 15808744]. None of these activities have been directly tests in PHYLLO. Nevertheless, there is evidence that Arabidopsis has two other enzymes (DHNAT1 and DHNAT2) which do act as functional DHNA-CoA thioesterases. Morevoer, this activity appears to localize to the peroxisomes whereas a fluorescently-tagged PHYLLO protein is found in the chloroplast [PMID 22372525, 16617180]. This suggests that PHYLLO is not catalzying 3.1.2.28 in vivo, but no enzymatic activity has been experimentally associated with the menH C-terminal portion of the protein to date [PMID 16617180].
5. ATP + 2-succinylbenzoate + coenzyme A => 4-(2'-carboxyphenyl)-4-oxobutyryl-CoA + ADP + phosphate (EC 6.2.1.26)
   enzyme: o-succinylbenzoate-CoA ligase, encoded by AT1G30520
6. H+ + 4-(2'-carboxyphenyl)-4-oxobutyryl-CoA => 1,4-dihydroxy-2-naphthoyl-CoA + H2O (EC 4.1.3.36)
   enzyme: 1,4-dihydroxy-2-naphthoyl-CoA synthase, encoded by AT1G60550
7. 1,4-dihydroxy-2-naphthoyl-CoA + H2O => H+ + 1,4-dihydroxy-2-naphthoate + coenzyme A (EC 3.1.2.28)
   enzyme: 1,4-dihydroxy-2-naphthoyl-CoA hydrolase, encoded by AT3G61200
   enzyme: 1,4-dihydroxy-2-naphthoyl-CoA thioesterase, encoded by DHNAT1 (AT1G48320); located in peroxisome. Note: DHNAT1 has DHNA-CoA thioesterase activity based on in vitro assays using recombinant enzymes, as well as by its ability to complement a Synechocystis strain Δslr0204 that lacks this activity. In addition, a knockdown dhnat-1 mutant has reduced DHNA-CoA thioesterase activity as well as lower levels of phylloquinone [PMID 22372525]. This enzyme has a notable preference for DHNA-CoA in the in vitro assays and has no, or only trace activity when tested against benzoyl-CoA, phenylacetyl-CoA, succinyl-CoA, and palmitoyl-CoA[PMID 22372525]. DHNAT1 has a peroxisomal targeting signal and appears to be a peroxisomal enzyme in vivo [PMID 22372525, 19329564, 15333753, 15208424]. Interestingly, the experimentally characterized DHNA-CoA thioesterase Slr0204 found in the cyanobacterial speciesSynechocystis sp. PCC 6803, does not appear to be evolutionarily related to the DHNAT enzymes from Arabidopsis. In fact, further analysis reveals that the Arabidopsis enzymes bear more similarity to proteins involved in menaquinone biosynthesis in the eubacterial order Lactobacillales. Therefore, while the Arabidopsis enzymes appear to be part of the TE11/4HBT-II-type subfamily of CoA-thioesterases, their cyanobacterial counterparts belong to their own TE12/Slr0204-type subfamily [PMID 22372525, 15307895].
   enzyme: 1,4-dihydroxy-2-naphthoyl-CoA thiolesterase, encoded by AT1G68890; evidence: PMID 16617180, 11153266, 15808744. Note: PHYLLO is a multifunctional enzyme that appears to be derived from the fusion of 4 eubacterial genes, menF, menH, menD, and menC. Based on analyses of several mutants in this gene, PHYLLO clearly plays a role in phylloquinol (vitamin K1) biosynthesis upstream of ABC4, but its exact enzymatic activities have not yet been experimentally confirmed [PMID 16617180]. The portion of the protein corresponding to the bacterial menF enzyme is lacking part of the expected C-terminal portion of the enzyme, and the 5.4.4.2/ isochorismate synthase activity associated with this enzyme in bacteria appears to be carried out, instead by the ICS1 and ICS2 enzymes of Arabidopsis [PMID 16617180]. The menD (2.2.1.9 / 2-succinyl-5-enolpyruvyl-6-hydroxy-3-cyclohexene-1-carboxylic-acid synthase) and menC in KB METABASE 4.2.1.113 / o-succinylbenzoic acid synthase) activities are expected to be intact and to enable PHYLLO to perform both of these reactions [PMID 16617180]. The enzymatic function of the menH portion of the enzyme remains most unclear, in part, due to changing activities attributed to the E.coli protein over time. At the time when PHYLLO was initially characterized, menH was originally believed to have activity late in the pathway as a DHNA-CoA thioesterase [PMID 11153266], however, later analyses revealed that the E.coli purified enzyme is not a functional thiolase, but actually carries out the earlier 4.2.99.20 reaction [PMID 18284213, 19545176]. However, to further complicate matters, there is one report that purified menH from E.coli also has palmityl-CoA esterase activity [PMID 15808744]. None of these activities have been directly tests in PHYLLO. Nevertheless, there is evidence that Arabidopsis has two other enzymes (DHNAT1 and DHNAT2) which do act as functional DHNA-CoA thioesterases. Morevoer, this activity appears to localize to the peroxisomes whereas a fluorescently-tagged PHYLLO protein is found in the chloroplast [PMID 22372525, 16617180]. This suggests that PHYLLO is not catalzying 3.1.2.28 in vivo, but no enzymatic activity has been experimentally associated with the menH C-terminal portion of the protein to date [PMID 16617180].
   enzyme: 1,4-dihydroxy-2-naphthoyl-CoA thioesterase, encoded by DHNAT2 (AT5G48950); located in peroxisome. Note: DHNAT2 has DHNA-CoA thioesterase activity based on in vitro assays using recombinant enzymes, as well as by its ability to complement a Synechocystis strain Δslr0204 that lacks this activity. In addition, a knockdown dhnat-2 mutant has reduced DHNA-CoA thioesterase activity as well as lower levels of phylloquinone [PMID 22372525]. This enzyme has a notable preference for DHNA-CoA in the in vitro assays. It shows some activity against benzoyl-CoA, but it is an order of magnitude lower than its activity against DHNA-CoA. Recombinant DHNAT2 also has no, or only trace activity when tested against, phenylacetyl-CoA, succinyl-CoA, and palmitoyl-CoA[PMID 22372525]. DHNAT2 has a peroxisomal targeting signal and a DHNAT2:GFP fusion protein appears to be a peroxisomal enzyme in vivo [PMID 22372525, 19329564, 15333753, 15208424]. Interestingly, the experimentally characterized DHNA-CoA thioesterase Slr0204 found in the cyanobacterial species Synechocystis sp. PCC 6803, does not appear to be evolutionarily related to the DHNAT enzymes from Arabidopsis. In fact, further analysis reveals that the Arabidopsis enzymes bear more similarity to proteins involved in menaquinone biosynthesis in the eubacterial order Lactobacillales. Therefore, while the Arabidopsis enzymes appear to be part of the TE11/4HBT-II-type subfamily of CoA-thioesterases, their cyanobacterial counterparts belong to their own TE12/Slr0204-type subfamily [PMID 22372525, 15307895].

Genes (8): EDS16, ICS2, PHYLLO, AAE14, ECHID, AT3G61200, DHNAT1, DHNAT2

Pathway name: 1,4-dihydroxy-2-naphthoate biosynthesis II (plants)

Identifier: PWY-5791
Pathway class: 1,4-Dihydroxy-2-Naphthoate Biosynthesis
Linked pathways: 1,4-dihydroxy-2-naphthoate -> phylloquinol biosynthesis
References: PMID 16617180

Summary:
1,4-dihydroxy-2-naphthoate is a branch point metabolite leading to the biosynthesis of menaquinone (vitamin K2, in bacteria), phylloquinone (vitamin K1 in plants), and many plant pigments, including some two-ring naphthoquinones (such as lawsone and juglone) and the three-ring anthraquinones (such as alizarin and munjistin). These pigments are mostly found in Rubiaceae, where at least some of them are phytoalexins involved in plant defense. Many of these pigments were used as dyes since the early human history. The benzenoid ring (or A ring) of 1,4-dihydroxy-2-naphthoate is derived from chorismate, derived via the shikimate pathway. The quinone ring (or B ring) is formed by addition of 2-oxoglutarate. In plant cell cultures protein synthesis and enzyme activities of isochorismate synthase, O-succinylbenzoate synthase, and O-succinylbenzoate-CoA ligase were found coincide with quinone production. Note that the plant pathway and the bacterial pathway differ at the step of O-succinylbenzoate-CoA ligase. The plant enzyme, shown here, hydrolyzes ATP to ADP and phosphate. The bacterial enzymes, such as o-succinylbenzoate—CoA ligase from Escherichia coli, hydrolyze ATP to AMP and pyrophosphate.
